homarine
Mytilus galloprovincialis, Comparative Toxicogenomics Database, MeSH C010981

Effects on cell and tissue processes:
- [sodium arsenite results in decreased regulation of response to osmotic stress] which results in decreased abundance of homarine, in Tissues (PMID 26901476)
